# Ersofermin (USAN/INN)
KEGG drug D04047

## Properties
* Formula: C775H1220N220O223S7
* Exact mass: 17400.8933
* Mol weight: 17411.79
* Type: Peptide
* Sequence: GTMAAGSITT LPALPEDGGS GAFPPGHFKD PKRLYCKNGG FFLRIHPDGR VDGVREKSDP HIKLQLQAEE RGVVSIKGVC ANRYLAMKED GRLLASKCVT DECFFFERLE SNNYNTYRSR KYTSWYVALK RTGQYKLGSK TGPGQKAILF LPMSAKS

## Efficacy
* Wound healing

## Cross-references
* CAS: 111212-85-2
* PubChem: 47206009
* » Japanese version   » Back
